Pathway: dUMP biosynthesis
Organism: Gluconobacter oxydans (strain 621H) (Gluconobacter suboxydans)

Class: Pyrimidine metabolism

Sub-pathway: dUMP from dCTP (dUTP route)
Step 1 of 2: dCTP deaminase, gene dcd (GOX0851), UniProt Q5FSM1, EC 3.5.4.13
  dCTP + H2O + H(+) = dUTP + NH4(+) [RHEA:22680]
  Function: Catalyzes the deamination of dCTP to dUTP.
  Evidence for the pathway: by sequence model
Step 2 of 2: Deoxyuridine 5'-triphosphate nucleotidohydrolase, gene dut (GOX2497), UniProt Q5FN20, EC 3.6.1.23
  dUTP + H2O = dUMP + diphosphate + H(+) [RHEA:10248]
  Cofactors: Mg(2+)
  Function: This enzyme is involved in nucleotide metabolism: it produces dUMP, the immediate precursor of thymidine nucleotides and it decreases the intracellular concentration of dUTP so that uracil cannot be incorporated into DNA.
  Evidence for the pathway: by sequence model
